# cyclic-di-AMP phosphodiesterase PgpH
KEGG ortholog K07037
Symbol: pgpH
EC: 3.1.4.-

Functional classification:
* KEGG Orthology (KO) > Not Included in Pathway or Brite > Unclassified: metabolism > Enzymes with EC numbers

Genes in model organisms:
* Bacillus subtilis subsp. subtilis 168: yqfF
* Synechocystis sp. PCC 6803: slr0104

Cross-references:
* COG: COG1480

References:
* Gundlach J et al. An Essential Poison: Synthesis and Degradation of Cyclic Di-AMP in Bacillus subtilis. J Bacteriol 197:3265-74 (2015) doi:10.1128/JB.00564-15
